AMP biosynthesis via salvage pathway in Escherichia coli (strain K12 / MC4100 / BW2952)

Class: Purine metabolism

Sub-pathway: AMP from ADP
Step 1 of 1: Adenylate kinase, gene adk (BWG_0355), UniProt C4ZUS8, EC 2.7.4.3
  AMP + ATP = 2 ADP [RHEA:12973]
  Location: Cytoplasm
  Evidence for the pathway: by sequence model

Sub-pathway: AMP from adenine
Step 1 of 1: Adenine phosphoribosyltransferase, gene apt (BWG_0350), UniProt C4ZUS3, EC 2.4.2.7
  AMP + diphosphate = 5-phospho-alpha-D-ribose 1-diphosphate + adenine [RHEA:16609]
  Location: Cytoplasm
  Function: Catalyzes a salvage reaction resulting in the formation of AMP, that is energically less costly than de novo synthesis.
  Evidence for the pathway: by sequence model
